Cmtm7 (MGI:MGI:2447166)
GO-CAM causal activity model. Organism: Mus musculus.

Annotated activities:
- Cmtm7 has no recorded molecular function [no data found: GO_REF:0000015]
- Cmtm7 acts causally upstream of or within B-1a B cell differentiation [mutant phenotype: PMID 24080084]